Sprr1b (MGI:MGI:106659)
GO-CAM causal activity model. Organism: Mus musculus.

Annotated activities:
- Sprr1b acts causally upstream of or within regulation of cell shape [author statement supported by traceable reference: PMID 9931436]
- Sprr1b has structural constituent of cytoskeleton [author statement supported by traceable reference: PMID 9931436]
Other statements:
- Sprr1b (located in cornified envelope) [author statement supported by traceable reference: PMID 9931436]